Reaction: Enzyme-inhibitor complex = IDH1 + clomiphene
Not balanced or not checked.
Compounds:
- Enzyme-inhibitor complex (MNXM1099741; sabiorkM:30233)
- IDH1 (MNXM1100238; sabiorkM:31254)
- clomiphene (MNXM737281; chebi:3752), C26H28ClNO, charge 0, SMILES CCN(CC)CCOC1=CC=C(C(C2=CC=CC=C2)=C(Cl)C2=CC=CC=C2)C=C1

The same reaction in each source database:
- SABIO-RK: Clomifene + IDH1 = Enzyme-inhibitor complex

Names: isocitrate dehydrogenase (NADP(+))
EC numbers: 1.1.1.42 (isocitrate dehydrogenase (NADP(+)))
Source identifiers: SABIO-RK 15176
MetaNetX MNXR172944
